Caption: Proposed CM-CD pathway in G− bacteria (I), G+ bacteria (II), and archaea (III). Note the proteins involved in the four steps of the CM-CD pathway. (i) Synthesis: four-domain CGTases in G−, three- and conventional five-domain CGTases in G+ , and five-domain CGTases in archaea with either ECBM20/Earch domains at the C-terminal region. (ii) Translocation/Internalization: MdxEFG-(X/MsmX) transporter system. The CDP in G− is also shown. Note that while the cyclo/maltodextrin-binding protein MdxE is an untethered component of the periplasmic space in G−, it is predicted to be anchored to the cytoplasmic membrane outer surface via a lipid moiety in G+ and archaea. Although the MdxX enzyme is a dedicated ATPase in G−, MsmX is a promiscuous ATPase in G+ and archaea. Cyclo/maltodextrin translocation into the cytoplasm by the two permease subunits MdxFG is triggered by the ATPase activity of MdxX/MsmX. (iii) Degradation: CDase, GA, and GP. Hexagons represent individual glucose molecules. (iv) Metabolic assimilation: Pgi, PfkA, and PykF. While Pgm and HK are not included in the CM-CD gene clusters of Fig. , the asterisks in HK*, Pgi*, and PykF* represent the modified EMP pathway in archaea. This figure was created with http://BioRender.com.
Paper: Mining for novel cyclomaltodextrin glucanotransferases unravels the carbohydrate metabolism pathway via cyclodextrins in Thermoanaerobacterales. Sara Centeno-Leija, et al. Sci Rep. 2022;12:730. PMC8760340, F5
Pathway figure: Mining for novel cyclomaltodextrin glucanotransferases unravels the carbohydrate metabolism pathway via cyclodextrins in Thermoanaerobacterales
